iECW_1372: Cofactor and Prosthetic Group Biosynthesis (part 2 of 2)
Organism: Escherichia coli W
228 reactions and 190 genes.

108. Uroporphyrinogen decarboxylase (uroporphyrinogen III), EC 4.1.1.37
   4 H+ + Uroporphyrinogen III => 4 CO2 + Coproporphyrinogen III  (cytosol)
   Genes: hemE [ECW_m4356]

109. Coproporphyrinogen oxidase (O2 required), EC 1.3.3.3
   Coproporphyrinogen III + 2 H+ + O2 => 2 CO2 + 2 H2O + Protoporphyrinogen IX  (cytosol)
   Genes: hemF [ECW_m2664]

110. Protoporphyrinogen oxidase (aerobic), EC 1.3.3.4
   1.5 O2 + Protoporphyrinogen IX => 3 H2O + Protoporphyrin  (cytosol)
   Genes: hemG [ECW_m4150]

111. Protoporphyrinogen oxidase (anaerobic), EC 1.3.3.4
   3 Fumarate + Protoporphyrinogen IX => Protoporphyrin + 3 Succinate  (cytosol)
   Genes: hemG [ECW_m4150]

112. Oxygen Independent coproporphyrinogen-III oxidase, EC 1.3.98.3, 1.3.99.22
   2 S-Adenosyl-L-methionine + Coproporphyrinogen III => 2 CO2 + 2 5'-Deoxyadenosine + 2 L-Methionine + Protoporphyrinogen IX  (cytosol)
   Genes: hemN [ECW_m4169]

113. O-Phospho-4-hydroxy-L-threonine:2-oxoglutarate aminotransferase, EC 2.6.1.52
   L-Glutamate + 2-Oxo-3-hydroxy-4-phosphobutanoate <=> 2-Oxoglutarate + O-Phospho-4-hydroxy-L-threonine  (cytosol)
   Genes: serC [ECW_m1017]

114. 2-succinyl-5-enolpyruvyl-6-hydroxy-3-cyclohexene-1-carboxylate synthase, EC 2.2.1.9
   2-Oxoglutarate + H+ + Isochorismate => 2-succinyl-5-enolpyruvyl-6-hydroxy-3-cyclohexene-1-carboxylate + CO2  (cytosol)
   Genes: menD [ECW_m2456]

115. 2-succinyl-6-hydroxy-2,4-cyclohexadiene 1-carboxylate synthase, EC 4.2.99.20
   2-succinyl-5-enolpyruvyl-6-hydroxy-3-cyclohexene-1-carboxylate => 2-Succinyl-6-hydroxy-2,4-cyclohexadiene-1-carboxylate + Pyruvate  (cytosol)
   Genes: yfbB [ECW_m2455]

116. O-succinylbenzoate-CoA synthase, EC 4.2.1.113
   2-Succinyl-6-hydroxy-2,4-cyclohexadiene-1-carboxylate => H2O + O-Succinylbenzoate  (cytosol)
   Genes: menC [ECW_m2453]

117. O-succinylbenzoate-CoA ligase, EC 6.2.1.26
   ATP + CoA + O-Succinylbenzoate => AMP + Diphosphate + O-Succinylbenzoyl-CoA  (cytosol)
   Genes: menE [ECW_m2452]

118. 1,4-dihydroxy-2-napthoyl-CoA synthase
   H+ + O-Succinylbenzoyl-CoA => 1,4-dihydroxy-2-napthoyl-CoA + H2O  (cytosol)
   Genes: menB [ECW_m2454]

119. 1,4-dihydroxy-2-napthoyl-CoA thioesterase
   1,4-dihydroxy-2-napthoyl-CoA + H2O => CoA + 1,4-Dihydroxy-2-naphthoate + H+  (cytosol)
   Genes: ybgC [ECW_m0791]

120. Naphthoate synthase, EC 4.1.3.36
   O-Succinylbenzoyl-CoA => CoA + 1,4-Dihydroxy-2-naphthoate  (cytosol)
   Genes: yaiL [ECW_m0432]

121. 4-Hydroxy-L-threonine synthase, EC 4.2.3.1
   H2O + O-Phospho-4-hydroxy-L-threonine => 4-Hydroxy-L-threonine + Phosphate  (cytosol)
   Genes: thrC [ECW_m0004]

122. 4-Hydroxy-L-threonine kinase, EC 2.7.1
   4-Hydroxy-L-threonine + ATP => ADP + H+ + O-Phospho-4-hydroxy-L-threonine  (cytosol)
   Genes: thrB [ECW_m0003]

123. 4-amino-2-methyl-5-phosphomethylpyrimidine synthetase
   5-amino-1-(5-phospho-D-ribosyl)imidazole + H2O + NAD+ => 4-Amino-2-methyl-5-phosphomethylpyrimidine + 2 Formate + 3 H+ + NADH  (cytosol)
   Genes: thiC [ECW_m4352]

124. Phosphomethylpyrimidine kinase, EC 2.7.4.7
   4-Amino-2-methyl-5-phosphomethylpyrimidine + ATP => 2-Methyl-4-amino-5-hydroxymethylpyrimidine diphosphate + ADP  (cytosol)
   Genes: thiD [ECW_m2304]

125. 2-Methyl-4-amino-5-hydroxymethylpyrimidine diphosphatase
   2-Methyl-4-amino-5-hydroxymethylpyrimidine diphosphate + H2O => 4-Amino-2-methyl-5-phosphomethylpyrimidine + H+ + Phosphate  (cytosol)
   Genes: cof [ECW_m0518] or nudJ [ECW_m1242]

126. Aspartate 1-decarboxylase, EC 4.1.1.15, 4.1.1.11
   L-Aspartate + H+ => Beta-Alanine + CO2  (cytosol)
   Genes: panD [ECW_m0128]

127. Pantothenate synthase, EC 6.3.2.1
   Beta-Alanine + ATP + (R)-Pantoate => AMP + H+ + (R)-Pantothenate + Diphosphate  (cytosol)
   Genes: panC [ECW_m0130]

128. Pantothenate kinase, EC 2.7.1.33
   ATP + (R)-Pantothenate => D-4'-Phosphopantothenate + ADP + H+  (cytosol)
   Genes: coaA [ECW_m4332]

129. Phosphopantothenate-cysteine ligase, EC 6.3.2.5
   D-4'-Phosphopantothenate + CTP + L-Cysteine => N-((R)-4-Phosphopantothenoyl)-L-cysteine + CMP + H+ + Diphosphate  (cytosol)
   Genes: dfp [ECW_m3915]

130. Phosphopantothenoylcysteine decarboxylase, EC 4.1.1.36
   N-((R)-4-Phosphopantothenoyl)-L-cysteine + H+ => CO2 + Pantetheine 4'-phosphate  (cytosol)
   Genes: dfp [ECW_m3915]

131. Pantetheine-phosphate adenylyltransferase, EC 2.7.7.3
   ATP + H+ + Pantetheine 4'-phosphate => Dephospho-CoA + Diphosphate  (cytosol)
   Genes: coaD [ECW_m3910]

132. Dephospho-CoA kinase, EC 2.7.1.24
   ATP + Dephospho-CoA => ADP + CoA + H+  (cytosol)
   Genes: coaE [ECW_m0101]

133. Triphosphoribosyl-dephospho-CoA synthase, EC 2.4.2.52
   ATP + Dephospho-CoA => 2'-(5''-triphosphoribosyl)-3'-dephospho-CoA + Adenine  (cytosol)
   Genes: citG [ECW_m0668]

134. L-aspartate oxidase
   L-Aspartate + Ubiquinone-8 => H+ + Iminoaspartate + Ubiquinol-8  (cytosol)
   Genes: nadB [ECW_m2803]

135. Quinolinate synthase, EC 2.5.1.72
   Dihydroxyacetone phosphate + Iminoaspartate => 2 H2O + Phosphate + Quinolinate  (cytosol)
   Genes: nadA [ECW_m0805]

136. Nicotinate-nucleotide diphosphorylase (carboxylating), EC 2.4.2.19
   2 H+ + 5-Phospho-alpha-D-ribose 1-diphosphate + Quinolinate => CO2 + Nicotinate D-ribonucleotide + Diphosphate  (cytosol)
   Genes: nadC [ECW_m0106]

137. Nicotinate-nucleotide dimethylbenzimidazole phosphoribosyltransferase, EC 2.4.2.21
   5,6-Dimethylbenzimidazole + Nicotinate D-ribonucleotide => N1-(5-Phospho-alpha-D-ribosyl)-5,6-dimethylbenzimidazole + H+ + Nicotinate  (cytosol)
   Genes: cobT [ECW_m2163]

138. Alpha-ribazole 5-phosphate phosphatase, EC 3.1.3.73
   N1-(5-Phospho-alpha-D-ribosyl)-5,6-dimethylbenzimidazole + H2O => Phosphate + N1-(alpha-D-ribosyl)-5,6-dimethylbenzimidazole  (cytosol)
   Genes: cobC [ECW_m0692]

139. Adenosylcobalamin 5'-phosphate synthase, EC 2.7.8.26
   Adenosine-GDP-cobinamide + N1-(alpha-D-ribosyl)-5,6-dimethylbenzimidazole => Adenosylcobalamin + GMP + H+  (cytosol)
   Genes: cobS [ECW_m2164]

140. Cob(I)alamin adenosyltransferase, EC 2.5.1.17
   ATP + Cob(I)alamin + H+ <=> Adenosylcobalamin + Inorganic triphosphate  (cytosol)
   Genes: btuR [ECW_m1361]

141. Cobinamide adenyltransferase, EC 2.5.1.17
   ATP + Cobinamide + H+ <=> Adenosyl cobinamide + Inorganic triphosphate  (cytosol)
   Genes: btuR [ECW_m1361]

142. Adenosyl cobinamide kinase, EC 2.7.1.156
   Adenosyl cobinamide + ATP => Adenosyl cobinamide phosphate + ADP + H+  (cytosol)
   Genes: cobU [ECW_m2165]

143. Adenosyl cobinamide phosphate guanyltransferase, EC 2.7.7.62
   Adenosyl cobinamide phosphate + GTP + H+ => Adenosine-GDP-cobinamide + Diphosphate  (cytosol)
   Genes: cobU [ECW_m2165]

144. Adenosylcobalamin phosphate synthase
   N1-(5-Phospho-alpha-D-ribosyl)-5,6-dimethylbenzimidazole + Adenosine-GDP-cobinamide => Adenosylcobalamin-phosphate + GMP + H+  (cytosol)
   Genes: yjeM [ECW_m4520]

145. Adenosylcobalamin phosphate phosphatase
   Adenosylcobalamin-phosphate [cytosol] + H2O [periplasm] => Adenosylcobalamin [cytosol] + Phosphate [periplasm]
   Genes: yggP [ECW_m3191]

146. Nicotinic acid mononucleotide pyrophosphorylase, EC 6.3.4.21
   ATP + H2O + Nicotinate + 5-Phospho-alpha-D-ribose 1-diphosphate => ADP + Nicotinate D-ribonucleotide + Phosphate + Diphosphate  (cytosol)
   Genes: pncB [ECW_m1041]

147. L-aspartate oxidase
   L-Aspartate + Menaquinone 8 => H+ + Iminoaspartate + Menaquinol 8  (cytosol)
   Genes: nadB [ECW_m2803]

148. L-aspartate oxidase, EC 1.5.99
   L-Aspartate + Fumarate => H+ + Iminoaspartate + Succinate  (cytosol)
   Genes: nadB [ECW_m2803]

149. L-aspartate oxidase, EC 1.4.3.16
   L-Aspartate + O2 => Hydrogen peroxide + H+ + Iminoaspartate  (cytosol)
   Genes: nadB [ECW_m2803]

150. Chorismate pyruvate lyase, EC 4.1.3.40
   Chorismate => 4-Hydroxybenzoate + Pyruvate  (cytosol)
   Genes: ubiC [ECW_m4405]

151. Cyclic pyranopterin monophosphate synthase, EC 4.1.99.18
   GTP + H2O => Cyclic pyranopterin monophosphate + Diphosphate  (cytosol)
   Genes: moaA [ECW_m0837] and moaC [ECW_m0839]

152. 3,4-Dihydroxy-2-butanone-4-phosphate synthase, EC 4.1.99.12
   D-Ribulose 5-phosphate => 3,4-dihydroxy-2-butanone 4-phosphate + Formate + H+  (cytosol)
   Genes: ribB [ECW_m3307]

153. Riboflavin synthase, EC 2.5.1.9, 2.5.1.78
   4-(1-D-Ribitylamino)-5-aminouracil + 3,4-dihydroxy-2-butanone 4-phosphate => 6,7-Dimethyl-8-(1-D-ribityl)lumazine + 2 H2O + Phosphate  (cytosol)
   Genes: ribC [ECW_m1829]

154. Riboflavin synthase, EC 2.5.1.9
   2 6,7-Dimethyl-8-(1-D-ribityl)lumazine => 4-(1-D-Ribitylamino)-5-aminouracil + Riboflavin  (cytosol)
   Genes: ribE [ECW_m0484]

155. Flavin reductase, EC 1.5.1.41, 1.5.1.30
   H+ + NADPH + Riboflavin => NADP+ + Reduced riboflavin  (cytosol)
   Genes: fre [ECW_m4144] or (cysI [ECW_m2971] and cysJ [ECW_m2972])

156. Flavin reductase (NAD), EC 1.5.1.41, 1.5.1.36
   H+ + NADH + Riboflavin => NAD+ + Reduced riboflavin  (cytosol)
   Genes: fre [ECW_m4144]

157. Riboflavin kinase, EC 2.7.1.26
   ATP + Riboflavin => ADP + FMN + H+  (cytosol)
   Genes: ribF [ECW_m0024]

158. FMN adenylyltransferase, EC 2.7.7.2
   ATP + FMN + H+ => FAD + Diphosphate  (cytosol)
   Genes: ribF [ECW_m0024]

159. FMN reductase, EC 1.5.1.41, 1.5.1.42, 1.5.1.36, 1.5.1.39, 1.5.1.-
   FMN + H+ + NADH => Reduced FMN + NAD+  (cytosol)
   Genes: ssuE [ECW_m1047] or fre [ECW_m4144]

160. FMN reductase, EC 1.5.1.38, 1.5.1.39, 1.5.1.-
   FMN + H+ + NADPH => Reduced FMN + NADP+  (cytosol)
   Genes: fre [ECW_m4144] or ssuE [ECW_m1047] or (cysI [ECW_m2971] and cysJ [ECW_m2972])

161. 2,3-dihydroxybenzoylserine hydrolase
   2,3-dihydroxybenzoylserine + H2O => 2,3-Dihydroxybenzoate + L-Serine  (cytosol)

162. 2,3-dihydro-2,3-dihydroxybenzoate dehydrogenase, EC 1.3.1.28
   2,3-Dihydro-2,3-dihydroxybenzoate + NAD+ <=> 2,3-Dihydroxybenzoate + H+ + NADH  (cytosol)
   Genes: entA [ECW_m0651]

163. 2,3-dihydroxybenzoate adenylate synthase, EC 2.7.7.58
   2,3-Dihydroxybenzoate + ATP + H+ => (2,3-Dihydroxybenzoyl)adenylate + Diphosphate  (cytosol)
   Genes: entE [ECW_m0649]

164. Enterochelin synthase
   3 (2,3-Dihydroxybenzoyl)adenylate + 3 L-seryl-AMP => 6 AMP + Enterochelin + 9 H+  (cytosol)
   Genes: entD [ECW_m0637]

165. (L-seryl)adenylate synthase
   ATP + H+ + L-Serine <=> Diphosphate + L-seryl-AMP  (cytosol)
   Genes: entF [ECW_m0641]

166. 1-Deoxy-D-xylulose kinase, EC 2.7.1
   ATP + 1-deoxy-D-xylulose => ADP + 1-deoxy-D-xylulose 5-phosphate + H+  (cytosol)
   Genes: xylB [ECW_m3838]

167. Erythrose 4-phosphate dehydrogenase, EC 1.2.1.72
   D-Erythrose 4-phosphate + H2O + NAD+ <=> 4-Phospho-D-erythronate + 2 H+ + NADH  (cytosol)
   Genes: epd [ECW_m3182] or gapA [ECW_m1948]

168. Erythronate 4-phosphate (4per) dehydrogenase, EC 1.1.1.290
   4-Phospho-D-erythronate + NAD+ <=> H+ + NADH + 2-Oxo-3-hydroxy-4-phosphobutanoate  (cytosol)
   Genes: pdxB [ECW_m2509]

169. FAD reductase, EC 1.5.1.37, 1.5.1.36, 1.5.1.45
   FAD + H+ + NADH => FADH2 + NAD+  (cytosol)
   Genes: fre [ECW_m4144]

170. FAD reductase, EC 1.5.1.45, 1.5.1.30
   FAD + H+ + NADPH => FADH2 + NADP+  (cytosol)
   Genes: cysI [ECW_m2971] and cysJ [ECW_m2972]

171. GDP diphosphokinase, EC 2.7.6.5
   ATP + GDP => AMP + H+ + Guanosine 3',5'-bis(diphosphate)  (cytosol)
   Genes: relA [ECW_m2993] or spoT [ECW_m3926]

172. Guanosine-3',5'-bis(diphosphate) 3'-diphosphatase, EC 3.1.7.2
   H2O + Guanosine 3',5'-bis(diphosphate) => GDP + Diphosphate  (cytosol)
   Genes: spoT [ECW_m3926]

173. Glutathione hydralase (periplasmic), EC 3.4.19.13
   Reduced glutathione + H2O => Cys Gly + L-Glutamate  (periplasm)
   Genes: ggt [ECW_m3706]

174. GTP cyclohydrolase I, EC 3.5.4.16
   GTP + H2O => 2-Amino-4-hydroxy-6-(erythro-1,2,3-trihydroxypropyl)dihydropteridine triphosphate + Formate + H+  (cytosol)
   Genes: folE [ECW_m2354]

175. 6-carboxy-5,6,7,8-tetrahydropterin synthase, EC 4.1.2.50
   2-Amino-4-hydroxy-6-(erythro-1,2,3-trihydroxypropyl)dihydropteridine triphosphate + H2O => Acetaldehyde + 6-carboxy-5,6,7,8-tetrahydropterin + H+ + Inorganic triphosphate  (cytosol)
   Genes: sscR [ECW_m2973]

176. 7-deaza-7-carboxyguanine synthase, EC 4.3.99.3
   6-carboxy-5,6,7,8-tetrahydropterin + H+ => 7-deaza-7-carboxyguanine + Ammonium  (cytosol)

177. 7-cyano-7-carbaguanine synthase, EC 6.3.4.20
   ATP + 7-deaza-7-carboxyguanine + Ammonium => ADP + H2O + H+ + Phosphate + 7-cyano-7-carbaguanine  (cytosol)
   Genes: queC [ECW_m0516]

178. 7-cyano-7-deazaguanine reductase, EC 1.7.1.13
   3 H+ + 2 NADPH + 7-cyano-7-carbaguanine => 2 NADP+ + 7-aminomethyl-7-deazaguanine  (cytosol)
   Genes: queF [ECW_m3004]

179. Dihydroneopterin triphosphate 2'-epimerase, EC 5.1.99.
   2-Amino-4-hydroxy-6-(erythro-1,2,3-trihydroxypropyl)dihydropteridine triphosphate <=> Dihydromonapterin-triphosphate  (cytosol)
   Genes: folX [ECW_m2492]

180. Dihydroneopterin triphosphate pyrophosphatase, EC 3.6.1.67
   2-Amino-4-hydroxy-6-(erythro-1,2,3-trihydroxypropyl)dihydropteridine triphosphate + H2O => Dihydroneopterin monophosphate + H+ + Diphosphate  (cytosol)
   Genes: mutT [ECW_m0098] or nudB [ECW_m2041]

181. Dihydroneopterin monophosphate dephosphorylase, EC 3.6.1.-
   Dihydroneopterin monophosphate + H2O => Dihydroneopterin + Phosphate  (cytosol)

182. Dihydroneopterin aldolase reversible, EC 4.1.2.25
   Dihydroneopterin <=> 6-hydroxymethyl dihydropterin + Glycolaldehyde  (cytosol)
   Genes: folB [ECW_m3325]

183. 6-hydroxymethyl-dihydropterin pyrophosphokinase, EC 2.7.6.3
   6-hydroxymethyl dihydropterin + ATP => 6-hydroxymethyl-dihydropterin pyrophosphate + AMP + H+  (cytosol)
   Genes: folK [ECW_m0139]

184. Dihydroneopterin epimerase
   Dihydroneopterin <=> Dihydromonapterin  (cytosol)
   Genes: folB [ECW_m3325]

185. Dihydromonapterin reductase
   Dihydromonapterin + H+ + NADPH => NADP+ + Tetrahydromonapterin  (cytosol)
   Genes: folM [ECW_m1771]

186. GTP cyclohydrolase II (25drapp), EC 3.5.4.25
   GTP + 3 H2O => 2,5-Diamino-6-(ribosylamino)-4-(3H)-pyrimidinone 5'-phosphate + Formate + 2 H+ + Diphosphate  (cytosol)
   Genes: ribA [ECW_m1371]

187. Diaminohydroxyphosphoribosylaminopryrimidine deaminase (25drapp), EC 3.5.4.26
   2,5-Diamino-6-(ribosylamino)-4-(3H)-pyrimidinone 5'-phosphate + H2O + H+ => 5-Amino-6-(5'-phosphoribosylamino)uracil + Ammonium  (cytosol)
   Genes: ribD [ECW_m0483]

188. 5-amino-6-(5-phosphoribosylamino)uracil reductase, EC 1.1.1.193
   5-Amino-6-(5'-phosphoribosylamino)uracil + H+ + NADPH => 5-Amino-6-(5'-phosphoribitylamino)uracil + NADP+  (cytosol)
   Genes: ribD [ECW_m0483]

189. Pyrimidine phosphatase, EC 3.1.3.104, 3.1.3.-
   5-Amino-6-(5'-phosphoribitylamino)uracil + H2O => 4-(1-D-Ribitylamino)-5-aminouracil + Phosphate  (cytosol)

190. GTP diphosphokinase, EC 2.7.6.5
   ATP + GTP => AMP + Guanosine 3'-diphosphate 5'-triphosphate + H+  (cytosol)
   Genes: relA [ECW_m2993]

191. Guanosine 3'-diphosphate 5'-triphosphate 3'-diphosphatase, EC 3.1.7.2
   Guanosine 3'-diphosphate 5'-triphosphate + H2O => GTP + Diphosphate  (cytosol)
   Genes: spoT [ECW_m3926]

192. Guanosine-5'-triphosphate,3'-diphosphate diphosphatase, EC 3.6.1.40, 3.6.1.11
   Guanosine 3'-diphosphate 5'-triphosphate + H2O => H+ + Phosphate + Guanosine 3',5'-bis(diphosphate)  (cytosol)
   Genes: gpp [ECW_m4077]

193. Isochorismate synthase, EC 5.4.4.2
   Chorismate <=> Isochorismate  (cytosol)
   Genes: menF [ECW_m2457]

194. Isochorismatase, EC 3.3.2.1
   H2O + Isochorismate => 2,3-Dihydro-2,3-dihydroxybenzoate + Pyruvate  (cytosol)
   Genes: entB [ECW_m0650]

195. Isochorismate synthase, EC 5.4.4.2
   Chorismate => Isochorismate  (cytosol)
   Genes: entC [ECW_m0648]

196. Hydroxyethylthiazole kinase, EC 2.7.1.50
   4-Methyl-5-(2-hydroxyethyl)-thiazole + ATP => 4-Methyl-5-(2-phosphoethyl)-thiazole + ADP + H+  (cytosol)
   Genes: thiM [ECW_m2305]

197. Hydroxymethylpyrimidine kinase (ATP), EC 2.7.1.49
   4-Amino-5-hydroxymethyl-2-methylpyrimidine + ATP => 4-Amino-2-methyl-5-phosphomethylpyrimidine + ADP + H+  (cytosol)
   Genes: thiD [ECW_m2304] or pdxK [ECW_m2647]

198. Lipoate-ATP adenylate transferase, EC 6.3.1.20, 2.7.7.63
   ATP + Lipoate => Lipoyl-AMP + Diphosphate  (cytosol)
   Genes: lplA [ECW_m4748]

199. Lipoyl-adenylate protein ligase
   Lipoyl-AMP => AMP + Lipoate (protein bound)  (cytosol)
   Genes: lplA [ECW_m4748]

200. Lipoyl(octanoyl) transferase
   H+ + Octanoyl-ACP (n-C8:0ACP) => Acyl carrier protein + Octanoate (protein bound)  (cytosol)
   Genes: lipB [ECW_m0684]

201. 3-methyl-2-oxobutanoate hydroxymethyltransferase, EC 2.1.2.11
   3-Methyl-2-oxobutanoate + H2O + 5,10-Methylenetetrahydrofolate => 2-Dehydropantoate + 5,6,7,8-Tetrahydrofolate  (cytosol)
   Genes: panB [ECW_m0131]

202. 2-dehydropantoate 2-reductase, EC 1.1.1.169
   2-Dehydropantoate + H+ + NADPH => NADP+ + (R)-Pantoate  (cytosol)
   Genes: panE [ECW_m0494] or ilvC [ECW_m4073]

203. NAD diphosphatase, EC 3.6.1.22, 3.6.1.9
   H2O + NAD+ => AMP + 2 H+ + NMN  (cytosol)
   Genes: nudC [ECW_m4355] or ligA [ECW_m2640]

204. Nicotinamide-nucleotide adenylyltransferase, EC 2.7.7.18, 2.7.7.1
   ATP + H+ + NMN => NAD+ + Diphosphate  (cytosol)
   Genes: nadR [ECW_m4752] or nadD [ECW_m0693]

205. Nicotinamide-nucleotide amidase, EC 3.5.1.42
   H2O + NMN => Ammonium + Nicotinate D-ribonucleotide  (cytosol)

206. NMN nucleosidase, EC 3.2.2.14
   H2O + NMN => H+ + Nicotinamide + Alpha-D-Ribose 5-phosphate  (cytosol)

207. Nicotinamidase, EC 3.5.1.19
   H2O + Nicotinamide => Nicotinate + Ammonium  (cytosol)
   Genes: pncA [ECW_m1937]

208. NAD kinase, EC 2.7.1.23
   ATP + NAD+ => ADP + H+ + NADP+  (cytosol)
   Genes: nadK [ECW_m2842]

209. NAD nucleosidase, EC 3.5.1.-, 3.2.2.5, 3.2.2.6
   H2O + NAD+ => ADPribose + H+ + Nicotinamide  (cytosol)

210. NADP phosphatase, EC 3.1.3.2, 3.1.3.-, 3.1.3.1
   H2O + NADP+ => NAD+ + Phosphate  (cytosol)

211. NAD synthase (nh3), EC 6.3.5.1, 6.3.1.5
   ATP + Deamino-NAD+ + Ammonium => AMP + H+ + NAD+ + Diphosphate  (cytosol)
   Genes: nadE [ECW_m1909]

212. Malonyl-CoA methyltransferase
   S-Adenosyl-L-methionine + Malonyl CoA => S-Adenosyl-L-homocysteine + Malonyl-CoA methyl ester  (cytosol)
   Genes: bioC [ECW_m0832]

213. 3-Oxo-glutaryl-[ACP] methyl ester synthase
   H+ + Malonyl-[acyl-carrier protein] + Malonyl-CoA methyl ester => CO2 + CoA + 3-Oxo-glutaryl-[acyl-carrier protein] methyl ester  (cytosol)
   Genes: fabH [ECW_m1199]

214. 3-Oxo-glutaryl-[ACP] methyl ester reductase
   H+ + NADPH + 3-Oxo-glutaryl-[acyl-carrier protein] methyl ester => 3-Hydroxyglutaryl-[acyl-carrier protein] methyl ester + NADP+  (cytosol)
   Genes: fabG [ECW_m1201]

215. 3-Oxo-glutaryl-[ACP] methyl ester dehydratase, EC 4.2.1.59
   3-Hydroxyglutaryl-[acyl-carrier protein] methyl ester => Enoylglutaryl-[acyl-carrier protein] methyl ester + H2O  (cytosol)
   Genes: fabZ [ECW_m0176]

216. Enoylglutaryl-[ACP] methyl ester reductase, EC 1.3.1.10
   Enoylglutaryl-[acyl-carrier protein] methyl ester + H+ + NADPH => Glutaryl-[acyl-carrier protein] methyl ester + NADP+  (cytosol)
   Genes: fabI [ECW_m1384]

217. 3-Oxo-pimeloyl-[ACP] methyl ester synthase
   Glutaryl-[acyl-carrier protein] methyl ester + H+ + Malonyl-[acyl-carrier protein] => Acyl carrier protein + CO2 + 3-Oxo-pimeloyl-[acyl-carrier protein] methyl ester  (cytosol)
   Genes: fabB [ECW_m2512]

218. 3-Oxo-pimeloyl-[ACP] methyl ester reductase
   H+ + NADPH + 3-Oxo-pimeloyl-[acyl-carrier protein] methyl ester => 3-Hydroxypimeloyl-[acyl-carrier protein] methyl ester + NADP+  (cytosol)
   Genes: fabG [ECW_m1201]

219. 3-Oxo-pimeloyl-[ACP] methyl ester dehydratase, EC 4.2.1.59
   3-Hydroxypimeloyl-[acyl-carrier protein] methyl ester => Enoylpimeloyl-[acyl-carrier protein] methyl ester + H2O  (cytosol)
   Genes: fabZ [ECW_m0176]

220. Enoylpimeloyl-[ACP] methyl ester reductase, EC 1.3.1.10
   Enoylpimeloyl-[acyl-carrier protein] methyl ester + H+ + NADPH => NADP+ + Pimeloyl-[acyl-carrier protein] methyl ester  (cytosol)
   Genes: fabI [ECW_m1384]

221. Pimeloyl-[ACP] methyl ester esterase, EC 3.1.1.85
   H2O + Pimeloyl-[acyl-carrier protein] methyl ester => Methanol + Pimeloyl-[acyl-carrier protein]  (cytosol)
   Genes: bioH [ECW_m3670]

222. Octanoate non-lipoylated apo domain ligase
   ATP + H+ + Octanoate (n-C8:0) => AMP + Octanoate (protein bound) + Diphosphate  (cytosol)
   Genes: lplA [ECW_m4748]

223. Thiamine kinase, EC 2.7.1.89
   ATP + Thiamin => ADP + H+ + Thiamin monophosphate  (cytosol)
   Genes: thiK [ECW_m1214]

224. Tyrosine lyase, EC 4.1.99.19
   S-Adenosyl-L-methionine + NADPH + L-Tyrosine => P-Cresol + 5'-Deoxyadenosine + Dehydroglycine + H+ + L-Methionine + NADP+  (cytosol)
   Genes: thiG [ECW_m4348]

225. Biotin sulfoxide reductase
   D-biotin d-sulfoxide + H+ + NADH => Biotin + H2O + NAD+  (cytosol)
   Genes: moaC [ECW_m0839]

226. Nmn hydrolysis, EC 3.1.3.5, 3.1.3.-
   H2O + NMN => Phosphate + N Ribosylnicotinamide  (extracellular space)
   Genes: cysI [ECW_m2971]

227. Ribosylnicotinamide kinase, EC 2.7.1.22
   ATP + N Ribosylnicotinamide => ADP + H+ + NMN  (cytosol)
   Genes: aes [ECW_m0548]

228. Biotin sulfoxide reductase, EC 1.-.-.-
   D-biotin d-sulfoxide + H+ + NADPH => Biotin + H2O + NADP+  (cytosol)
   Genes: moaC [ECW_m0839]